Prostaglandin biosynthesis in Macaca fascicularis (Crab-eating macaque) (Cynomolgus monkey)

Class: Lipid metabolism

Member: Prostaglandin E synthase, gene PTGES, UniProt Q6PWL6, EC 5.3.99.3, 1.11.1.-, 2.5.1.18
  prostaglandin H2 => prostaglandin E2 [RHEA:12893]
  2-glyceryl-prostaglandin H2 => 2-glyceryl-prostaglandin E2 [RHEA:53324]
  prostaglandin G2 => (15S)-15-hydroperoxy-prostaglandin E2 [RHEA:64364]
  1-chloro-2,4-dinitrobenzene + glutathione = 2,4-dinitrophenyl-S-glutathione + chloride + H(+) [RHEA:51220]
  (5S)-hydroperoxy-(6E,8Z,11Z,14Z)-eicosatetraenoate + 2 glutathione = (5S)-hydroxy-(6E,8Z,11Z,14Z)-eicosatetraenoate + glutathione disulfide + H2O [RHEA:48620]
  prostaglandin H3 => prostaglandin E3 [RHEA:50452]
  Cofactors: glutathione
  Location: Membrane; Multi-pass membrane protein. Cytoplasm, perinuclear region
  Evidence for the pathway: by similarity
Member: Prostaglandin E synthase 2, gene PTGES2, UniProt Q9N0A4, EC 5.3.99.3
  prostaglandin H2 => prostaglandin E2 [RHEA:12893] PMID:11866447, PMID:23426368
  prostaglandin H2 => (12S)-hydroxy-(5Z,8E,10E)-heptadecatrienoate + malonaldehyde [RHEA:48644] PMID:23426368
  Regulation: Isomerase activity is increased by sulfhydril compounds. Dithiothreitol (DTT) is most effective, followed by glutathione (GSH) and 2-mercaptoethanol.
  Location: Golgi apparatus membrane; Single-pass membrane protein. [Prostaglandin E synthase 2 truncated form]: Cytoplasm, perinuclear region
  Evidence for the pathway: experimental (PMID:11866447)
Member: Prostaglandin E synthase 3, gene PTGES3, UniProt Q6PWL5, EC 5.3.99.3
  prostaglandin H2 = prostaglandin E2 [RHEA:12893]
  Location: Cytoplasm
  Evidence for the pathway: by similarity
